Proteins that regulate HPV RNA processing are controlled by extracellular stimuli and cellular responses
Role of Viral Ribonucleoproteins in Human Papillomavirus Type 16 Gene Expression. Naoko Kajitani, et al. Viruses. 2020 Oct;12(10):1110. PMC7600041, F8

Proteins that regulate HPV RNA processing are controlled by extracellular stimuli and cellular responses. HPV activates the DNA damage response (DDR), the Akt signaling pathway and the ERK signaling pathways upon infection. These activations may affect HPV RNA processing in different ways. The DDR is activated by HPV E1 and E7 by an unknown mechanism to replicate the HPV DNA in differentiating cells []. DDR activation also affects HPV mRNA processing by (1) dissociating Fip1 and CPSF30 from HPV16 early UTR, (2) inducing hnRNP C binding to the HPV16 early UTR, thereby alleviating suppression of HPV16 late splice site SD3632 and reducing the activity of HPV16 pAE. As a consequence, the activation of the DDR induces HPV16 late gene expression []. The activity of Akt is restricted to epithelial basal cells and Akt is inactivated during epithelial cell differentiation [] or HPV E7 expression [], but is often overexpressed in cervical cancer []. Inactivation of Akt reduces hnRNP L phosphorylation, which alleviates the silencing of HPV16 late splice sites SD3632 and SA5639. Thus, inhibition of the Akt kinase activates HPV late gene expression at the level of RNA processing []. The ERK signaling pathway is activated by HPV E6 [], and ERK activity affects HPV RNA splicing by controlling E6 exon inclusion via ERK-responding splicing factors Sam68, Brm, and hnRNP A1 [].
